Pathway figure: DMSP-biosynthesis pathways in the marine ecosystem
Paper: Insights into methionine S-methylation in diverse organisms. Ming Peng, et al. Nat Commun. 2022;13:2947. PMC9135737, F1

Caption: The DMSP synthesis pathways, with emphasis on the methylation pathway and in particular the S-methylation of Met to SMM, catalyzed by MmtN (bacteria) or MMT (plants). This step is marked by grey dotted boxes. Dotted black lines represent the unconfirmed steps of the decarboxylation pathway, and a potential but unconfirmed role for DMSP in secondary metabolite production. S-methyltransferase enzymes of the transamination pathway for DMSP synthesis and methylation pathway in Burkholderia are indicated in purple font. SMM, S-methylmethionine; MTOB, 4-methylthio-2-oxobutyrate; MTHB, 4-methylthio-2-hydroxybutyrate; MTPA, 3-methylthiopropylamine; DMSHB, 4-dimethylsulfonio-2-hydroxybutyrate; MMPA, methylmercaptopropionate; DMSOB, 4-dimethylsulfonio-2-oxobutyrate; MMT, Met S-methyltransferase; HMT, homocysteine S-methyltransferase; SDC, SMM decarboxylase; DOX, DMSP-amine oxidase; DDH, DMSP-aldehyde dehydrogenase.
